Reaction: diphosphate (MNXM11) + AMP (MNXM728294) + Charged-MET-tRNAs (MNXM731228) = ATP (MNXM3) + MET-tRNAs (MNXM531767) + L-methionine (MNXM738804)
Not balanced or not checked.
Compounds:
- diphosphate (MNXM11; chebi:33019), HO7P2, charge -3, SMILES [H]OP(=O)([O-])OP(=O)([O-])[O-]
- AMP (MNXM728294; chebi:456215), C10H12N5O7P, charge -2, SMILES NC1=NC=NC2=C1N=CN2[C@@H]1O[C@H](COP(=O)([O-])[O-])[C@@H](O)[C@H]1O
- Charged-MET-tRNAs (MNXM731228; seedM:cpd26700), C33H44N12O22P3S*, charge -2, SMILES [*]OP(=O)([O-])OC[C@H]1O[C@@H](N2C=CC(N)=NC2=O)[C@H](O)[C@@H]1OP(=O)([O-])OC[C@H]1O[C@@H](N2C=CC(N)=NC2=O)[C@H](O)[C@@H]1OP(=O)([O-])OC[C@H]1O[C@@H](N2C=NC3=C(N)N=CN=C32)[C@H](OC(=O)[C@@H]([NH3+])CCSC)[C@@H]1O
- ATP (MNXM3; chebi:30616), C10H12N5O13P3, charge -4, SMILES NC1=NC=NC2=C1N=CN2[C@@H]1O[C@H](COP(=O)([O-])OP(=O)([O-])OP(=O)([O-])[O-])[C@@H](O)[C@H]1O
- MET-tRNAs (MNXM531767; seedM:cpd27443), C28H34N11O21P3*, charge -3, SMILES [*]OP(=O)([O-])OC[C@H]1O[C@@H](N2C=CC(N)=NC2=O)[C@H](O)[C@@H]1OP(=O)([O-])OC[C@H]1O[C@@H](N2C=CC(N)=NC2=O)[C@H](O)[C@@H]1OP(=O)([O-])OC[C@H]1O[C@@H](N2C=NC3=C(N)N=CN=C32)[C@H](O)[C@@H]1O
- L-methionine (MNXM738804; chebi:57844), C5H11NO2S, charge 0, SMILES CSCC[C@H]([NH3+])C(=O)[O-]

The same reaction in each source database:
- ModelSEED: ATP + L-Methionine + MET-tRNAs = PPi + AMP + H+ + Charged-MET-tRNAs

Names: methionine-tRNA ligase; L-methionine:tRNAMet ligase (AMP-forming); METHIONINE--TRNA-LIGASE-RXN.c; MetRS; Methionine translase; Methionyl-tRNA synthetase; methionine translase; methionyl-tRNA synthetase; methionyl-transfer RNA synthetase; methionyl-transfer ribonucleate synthetase; methionyl-transfer ribonucleic acid synthetase; METHIONINE--TRNA-LIGASE-RXN.d; METHIONINE--TRNA-LIGASE-RXN.m; methionine--tRNA ligase
EC numbers: 6.1.1.10 (methionine--tRNA ligase)
Source identifiers: ModelSEED rxn20194, ModelSEED rxn27995, ModelSEED rxn27996
MetaNetX MNXR175569
